PDF1.3
Organism: Arabidopsis thaliana
Protein name: Defensin-like protein 14

Receptors in cell-cell communication lists:
- NTL9 (Protein NTM1-like 9): listed by PlantPhoneDB; from IntAct; from BIOGRID